Data on one enzyme class from the literature (BRENDA)
Reaction: 4-Aminobenzoate + reduced acceptor + 2 O2 = 4-nitrobenzoate + acceptor + 2 H2O

Lee, J.; Zhao, H. Mechanistic studies on the conversion of arylamines into arylnitro compounds by aminopyrrolnitrin oxygenase identification of intermediates and kinetic studies (2006), Angew. Chem. Int. Ed. Engl., 45, 622-625 .
Organisms: Streptomyces thioluteus
Function: physiological function (comparison with aminopyrrolnitrin oxygenase (PrnD). Hydroxylamine and nitroso intermediates are invoved in oxygenation reaction of arylamines)

He, J.; Hertweck, C. Biosynthetic origin of the rare nitroaryl moiety of the polyketide antibiotic aureothin Involvement of an unprecedented N-oxygenase (2004), J. Am. Chem. Soc., 126, 3694-3695 .
Organisms: Streptomyces thioluteus
Natural substrates and products: 4-aminobenzoate + reduced acceptor + 2 O2 -> 4-nitrobenzoate + acceptor + 2 H2O
Function: physiological function (in-frame deletion of aurF yields a mutant, in which both N-oxidation activity and aureothin production is abolished. Aureothin biosynthesis in the mutant can be fully restored upon supplying the culture with synthetic 4-nitrobenzoate)
Cloning: expression in Streptomyces lividans

Korboukh, V.; Li, N.; Barr, E.; Bollinger Jr., J.; Krebs, C. A long-lived, substrate-hydroxylating peroxodiiron(III/III) intermediate in the amine oxygenase, AurF, from Streptomyces thioluteus (2009), J. Am. Chem. Soc., 131, 13608-13609 .
Organisms: Streptomyces thioluteus
Substrates and products: 4-aminobenzoate + reduced acceptor + 2 O2 -> 4-nitrobenzoate + acceptor + 2 H2O
Metals and ions: Iron (the Fe2 II/II cluster in AurF reacts with O2 in the absence of substrate to form a stable (half-life of about 7 min at 20°C) adduct with spectroscopic properties characteristic of a peroxo-Fe2 III/III complex)
Function: physiological function (the Fe2 II/II cluster in AurF reacts with O2 in the absence of substrate to form a stable (half-life of about 7 min at 20°C) adduct with spectroscopic properties characteristic of a peroxo-Fe2 III/III complex. The intermediate complex decays rapidly (half-life of about 0.005 s at 20°C) when mixed with stoichiometric 4-aminobenzoate. Over 80% conversion of 4-aminobenzoate to 4-nitrobenzoate is observed upon addition of less than 0.3 equivalents of the amine substrate to a solution of the intermediate peroxo-Fe2 III/III complex. The complex might effect all three steps in the sequence)

Wang, C.; Chen, H. Convergent theoretical prediction of reactive oxidant structures in diiron arylamine oxygenases AurF and CmlI peroxo or hydroperoxo? (2017), J. Am. Chem. Soc., 139, 13038-13046 .
Organisms: Streptomyces thioluteus
Function: physiological function (the key oxygenated intermediates in diiron arylamine oxygenases AurF and CmlI, EC 1.14.99.67, so-called P, are uniformly hydroperoxo species having similar structures rather than the believed peroxo species. A diferric-hydroperoxo P is proposed to be able to promote the arylamine N-oxygenation with highly accessible kinetics)

Park, K.; Li, N.; Kwak, Y.; Srnec, M.; Bell, C.B.; Liu, L.V.; Wong, S.D.; Yoda, Y.; Kitao, S.; Seto, M.; Hu, M.; Zhao, J.; Krebs, C.; Bollinger, J.M.; Solomon, E.I. Peroxide activation for electrophilic reactivity by the binuclear non-heme iron enzyme AurF (2017), J. Am. Chem. Soc., 139, 7062-7070 .
Organisms: Streptomyces thioluteus
Substrates and products: 4-aminobenzoate + reduced acceptor + 2 O2 -> 4-nitrobenzoate + acceptor + 2 H2O
Function: physiological function (reduced AurF's electronic and geometric structures are poised to react rapidly with O2. The active peroxo intermediate has a protonated peroxo bridge. The protonation activates peroxide for electrophilic/single-electron-transfer reactivity)

Zocher, G.; Winkler, R.; Hertweck, C.; Schulz, G. Structure and action of the N-oxygenase AurF from Streptomyces thioluteus (2007), J. Mol. Biol., 373, 65-74 .
Organisms: Streptomyces thioluteus
Substrates and products: 4-aminobenzoate + reduced acceptor + 2 O2 -> 4-nitrobenzoate + acceptor + 2 H2O
Metals and ions: Iron (iron content is about 15%); Manganese (crystal structure shows a binuclear manganese cluster)
Specific activity: 0.0032 µmol/min/mg (23°C, pH 7.5)
Variants: F264A (105% of wild-type activity); L202F (357% of wild-type activity); L300W (80% of wild-type activity); R96A (complete loss of activity); T100A (314% of wild-type activity); T100L (14% of wild-type activity)
Subunits: dimer (crystal structure shows a homodimer)
Crystal structure: structure at 2.1 A resolution shows a homodimer with a binuclear manganese cluster and an iron content of about 15%. An additional histidine residue in the coordination sphere causes the preference for manganese over iron. There is no oxo-bridge
Cloning: expression in Escherichia coli as a fusion with an N-terminal maltose-binding protein

Choi, Y.S.; Zhang, H.; Brunzelle, J.S.; Nair, S.K.; Zhao, H. In vitro reconstitution and crystal structure of p-aminobenzoate N-oxygenase (AurF) involved in aureothin biosynthesis (2008), Proc. Natl. Acad. Sci. USA, 105, 6858-6863 .
Organisms: Streptomyces thioluteus
Substrates and products: 4-aminobenzoate + reduced acceptor + 2 O2 -> 4-nitrobenzoate + acceptor + 2 H2O; the yield of the final product 4-nitrobenzoate is 37.2% when equimoles of reductants phenazine methosulfate and 4-aminobenzoic acid and 4 equimoles of ascorbate are used
Metals and ions: Iron (the iron-to-enzyme ratio is 2.2, protein shows a high selectivity for iron)
Activators (+): ascorbate (the in vitro enzymatic activity of AurF is best reconstituted in the presence of phenazine methosulfate and ascorbate); phenazine methosulfate (the in vitro enzymatic activity of AurF is best reconstituted in the presence of phenazine methosulfate and ascorbate)
KM: 0.0052 mM for 4-Aminobenzoate (pH 7.4, 20°C)
kcat: 0.104 s-1 for 4-Aminobenzoate (pH 7.4, 20°C)
kcat/KM: 0.02 mM-1 s-1 for 4-Aminobenzoate (pH 7.4, 20°C)
Function: physiological function (AurF is a non-heme di-iron monooxygenase that catalyzes sequential oxidation of aminoarenes to nitroarenes via hydroxylamine and nitroso intermediates)
Crystal structure: structure of AurF in the oxidized state, and the cocrystal structure of AurF with its product 4-nitrobenzoate

Li, N.; Korboukh, V.; Krebs, C.; Bollinger Jr., J. Four-electron oxidation of p-hydroxylaminobenzoate to p-nitrobenzoate by a peroxodiferric complex in AurF from Streptomyces thioluteus (2010), Proc. Natl. Acad. Sci. USA, 107, 15722-15727 .
Organisms: Streptomyces thioluteus
Substrates and products: 4-aminobenzoate + reduced acceptor + 2 O2 -> 4-nitrobenzoate + acceptor + 2 H2O
Function: physiological function (peroxo-Fe2 III-III AurF oxidizes 4-hydroxylaminobenzoate Ar-NHOH. This reaction proceeds through to the Ar-NO2 final product, a four-electron oxidation, and produces Fe2 II-II AurF, with which O2 can combine to regenerate peroxo-Fe2 III-III AurF. Conversion of Ar-NHOH to Ar-NO2 requires only a single equivalent of O2 is fully catalytic in the absence of exogenous reducing equivalents)

Enzyme: EC 1.14.99.68: 4-aminobenzoate N-oxygenase.
Class: Oxidoreductases > Acting on paired donors, with incorporation or reduction of molecular oxygen > Miscellaneous
Synonyms: aurF
MetaCyc pathways: aureothin biosynthesis; spectinabilin biosynthesis
Lee 2006, Protein: aurF (Q70KH9)
He 2004, Protein: aurF (Q70KH9)
He 2004, Names used: aurF
Korboukh 2009, Protein: aurF (Q70KH9)
Wang 2017, Protein: aurF (Q70KH9)
Wang 2017, Names used: aurF
Park 2017, Protein: aurF (Q70KH9)
Zocher 2007, Protein: aurF (Q70KH9)
Choi 2008, Protein: aurF (Q70KH9)
Li 2010, Protein: aurF (Q70KH9)